MNXR145878: phosphatidate transport via ABC system (n-C16:0, periplasm)

Reaction: H(+) (MNXM1) [side 1] + ADP (MNXM40333) [side 1] + 1,2-dihexadecanoyl-sn-glycerol 3-phosphate (MNXM731669) [side 2] + phosphate (MNXM9) [side 1] = ATP (MNXM3) [side 1] + 1,2-dihexadecanoyl-sn-glycerol 3-phosphate (MNXM731669) [side 1] + H2O (WATER) [side 1]
Mass and charge balanced. Transport between compartments.
Compounds:
- H(+) (MNXM1; mnx:PROTON), H, charge 1, SMILES [H+]
- ADP (MNXM40333; chebi:456216), C10H12N5O10P2, charge -3, SMILES NC1=NC=NC2=C1N=CN2[C@@H]1O[C@H](COP(=O)([O-])OP(=O)([O-])[O-])[C@@H](O)[C@H]1O
- 1,2-dihexadecanoyl-sn-glycerol 3-phosphate (MNXM731669; seedM:cpd15524)
- phosphate (MNXM9; chebi:43474), HO4P, charge -2, SMILES [H]OP(=O)([O-])[O-]
- ATP (MNXM3; chebi:30616), C10H12N5O13P3, charge -4, SMILES NC1=NC=NC2=C1N=CN2[C@@H]1O[C@H](COP(=O)([O-])OP(=O)([O-])OP(=O)([O-])[O-])[C@@H](O)[C@H]1O
- H2O (WATER; mnx:WATER), H2O, charge 0, SMILES [H]O[H]

The same reaction in each source database:
- ModelSEED rxn09056 (phosphatidate transport via ABC system (n-C16:0, periplasm); PA160abcpp; phosphatidate transport via ABC system (n-C16:0)): H2O [inside] + ATP [inside] + 1,2-dihexadecanoyl-sn-glycerol 3-phosphate [inside] = ADP [inside] + Phosphate [inside] + H+ [inside] + 1,2-dihexadecanoyl-sn-glycerol 3-phosphate [outside]
